ANP32E (Homo sapiens): relations recorded in Comparative Toxicogenomics Database
This database curates links between chemicals and genes. Its gene-to-gene pairs are inferred by rule, often only because both genes are linked to the same chemical, so the cited papers may not show a direct effect.

ANP32E has its expression controlled by ESR1 [PMID 18310284]; ESR2 [PMID 18310284]; FGF2 [PMID 37664457]; NOG [PMID 27188386]; TP53 [PMID 15016801].
ANP32E is affected by (-)-demecolcine [PMID 23649840]; 2,3,7,8-tetrachlorodibenzodioxine [PMID 21570461, 22298810, 34747641]; 3,4-dichloroaniline [PMID 24172598]; 5-fluorouracil; Enterolactone [PMID 19167446]; Lactic Acid [PMID 30851411]; N(alpha)-methyl-L-tryptophan [PMID 31054353]; Resveratrol [PMID 19167446, 23557933]; Vincristine [PMID 23649840]; aflatoxin B1 [PMID 30157460]; aflatoxin M1 [PMID 30928695]; antimycin A [PMID 33512557]; aristolochic acid A [PMID 33212167]; benzo[a]pyrene [PMID 27901495, 30157460]; benzo[e]pyrene [PMID 30157460]; bisphenol A [PMID 29275510, 33221593, 34947998]; cadmium atom [PMID 24376830]; cadmium dichloride [PMID 18560533]; calcitriol [PMID 21592394]; cisplatin [PMID 27392435]; copper(II) sulfate [PMID 19549813]; coumestrol [PMID 18310284, 19167446]; cyclosporin A [PMID 20106945, 21632981, 25562108]; dicrotophos [PMID 28302478]; diuron [PMID 24172598].
ANP32E is affected by dorsomorphin [PMID 27188386]; doxorubicin [PMID 29803840]; ethanol [PMID 28986285]; ethyl methanesulfonate [PMID 23649840]; formaldehyde [PMID 23649840]; ivermectin [PMID 32959892]; methapyrilene [PMID 30157460]; methyl methanesulfonate [PMID 23649840]; methylmercury chloride [PMID 23179753, 26272509, 27188386]; nickel atom [PMID 25583101]; paracetamol [PMID 22230336, 33387578]; perfluorononanoic acid [PMID 32588087]; perfluorooctane-1-sulfonic acid [PMID 27153767]; propanal [PMID 26079696]; quercetin [PMID 21632981]; sodium arsenite [PMID 20050688]; sunitinib [PMID 31533062]; testosterone [PMID 21592394]; urethane [PMID 28818685]; valproic acid [PMID 25979313, 28001369].